Organism: Homo sapiens
Source: DisGeNet, disease

Members (2):
- DSP, JUP

Category: Epidermolysis bullosa, lethal acantholytic